SLC9B1 (Homo sapiens): relations recorded in Comparative Toxicogenomics Database

SLC9B1 is affected by 4,4'-sulfonyldiphenol [PMID 27685785]; Polystyrenes [PMID 25102311]; aflatoxin B1 [PMID 27153756]; benzo[a]pyrene [PMID 27901495]; benzo[e]pyrene [PMID 30157460]; bisphenol A [PMID 25181051, 27685785, 31601247]; dioxygen [PMID 26516004]; methapyrilene [PMID 30157460]; paracetamol [PMID 26690555]; permethrin [PMID 37047231].